CG18173, CG18173 gene product from transcript CG18173-RB (Drosophila melanogaster)
============================================================

Lipid-related gene in the LIPID MAPS Proteome Database (LMP009102). Gene ID 38220. UniProt Q9W096.

Synonyms: Dmel\CG18173
Map Location: 62B1-62B1
Function: Probable acetyltransferase, which acetylates the inositol ring of phosphatidylinositol during biosynthesis of GPI- anchor.
Pathway: Glycolipid biosynthesis; glycosylphosphatidylinositol- anchor biosynthesis.
Similarity: Belongs to the PIGW family.
Subcellular Location: Endoplasmic reticulum membrane ; Multi-pass membrane protein .
GO function: transferase activity, transferring acyl groups (IEA)
GO process: GPI anchor biosynthetic process (IEA)
GO component: endoplasmic reticulum membrane (IEA); integral component of membrane (IEA)
Domains: GWT1